Organism: Homo sapiens

Components:
TRIM27 (Zinc finger protein RFP, UniProt P14373)
USP7 (Ubiquitin C-terminal hydrolase 7, UniProt Q93009)

EC: 3.4.19.12, 2.3.2.27
Evidence: physical interaction evidence used in manual assertion (ECO:0000353); intact:EBI-55027135
References: PMID 24144979, PMID 30807924, PMID 29688809

Complex: USP7-TRIM27 ubiquitinase/deubiquitinase complex
Complex Portal accession: CPX-9461

Deubiquitinase complex responsible for the removal of ubiquitin chains from proteins. Plays a role in the regulation of TNFA-induced apoptosis by deubiquinating the serine-threonine kinase RIPK1 (Q13546). The E3 ligase TRIM27 activates USP7 through ubiquitination at Lys-869. TRIM27 itself undergoes Lys-48 ubiquitination which can be removed by USP7, enabling inhibition of the an antiviral signaling pathway by promoting kinase TBK1 (Q9UHD2) ubiquitination and degradation.

Gene Ontology: regulation of tumor necrosis factor-mediated signaling pathway (GO:0010803); antiviral innate immune response (GO:0140374); peptidase complex (GO:1905368); cysteine-type deubiquitinase activity (GO:0004843); ubiquitin ligase complex (GO:0000151); ubiquitin protein ligase activity (GO:0061630); ubiquitin binding (GO:0043130)